MEGF10 (Homo sapiens): relations recorded in Comparative Toxicogenomics Database
Gene-to-gene relations here were derived automatically, often by joining two papers through a shared chemical. They need not mean that one gene acts on the other.

MEGF10 has its expression controlled by NOG [PMID 27188386].
MEGF10 is affected by 17beta-estradiol [PMID 20660070]; FR900359 [PMID 37730182]; S-(1,2-dichlorovinyl)-L-cysteine [PMID 35811015]; acrylamide [PMID 32763439]; aflatoxin B1 [PMID 27153756]; all-trans-retinoic acid [PMID 21934132]; atrazine [PMID 22378314]; benzo[a]pyrene [PMID 27901495]; bisphenol A [PMID 31601247]; carbamazepine [PMID 25979313]; cytarabine [PMID 21198554]; dorsomorphin [PMID 27188386]; entinostat [PMID 26272509, 27188386]; fonofos [PMID 22847954]; fulvestrant [PMID 31601247]; mercury dibromide [PMID 26272509, 27188386]; methylmercury chloride [PMID 23179753, 28001369]; nickel atom [PMID 24768652, 25583101]; parathion [PMID 22847954]; phenylmercury acetate [PMID 26272509, 27188386]; progesterone [PMID 20660070]; silicon dioxide [PMID 23806026]; temozolomide [PMID 31758290]; terbufos [PMID 22847954]; trichostatin A [PMID 24935251].
MEGF10 is affected by valproic acid [PMID 23179753, 24383497, 24935251, 25192806, 25979313, 29427782].